CMP-3-deoxy-D-manno-octulosonate biosynthesis in Nitratiruptor sp. (strain SB155-2)

Class: Nucleotide-sugar biosynthesis

Sub-pathway: CMP-3-deoxy-D-manno-octulosonate from 3-deoxy-D-manno-octulosonate and CTP
Step 1 of 1: 3-deoxy-manno-octulosonate cytidylyltransferase, gene kdsB (NIS_0993), UniProt A6Q3P4, EC 2.7.7.38
  3-deoxy-alpha-D-manno-oct-2-ulosonate + CTP = CMP-3-deoxy-beta-D-manno-octulosonate + diphosphate [RHEA:23448]
  Location: Cytoplasm
  Function: Activates KDO (a required 8-carbon sugar) for incorporation into bacterial lipopolysaccharide in Gram-negative bacteria.
  Evidence for the pathway: by sequence model
